Phospholipid metabolism in Streptococcus pneumoniae serotype 19F (strain G54)

Class: Lipid metabolism

Member: Phosphate acyltransferase, gene plsX (SPG_0043), UniProt B5E5I6, EC 2.3.1.274
  a fatty acyl-[ACP] + phosphate = an acyl phosphate + holo-[ACP] [RHEA:42292]
  Location: Cytoplasm
  Function: Catalyzes the reversible formation of acyl-phosphate (acyl-PO(4)) from acyl-[acyl-carrier-protein] (acyl-ACP). This enzyme utilizes acyl-ACP as fatty acyl donor, but not acyl-CoA.
  Evidence for the pathway: by sequence model
Member: Glycerol-3-phosphate acyltransferase, gene plsY (SPG_0772), UniProt B5E3M4, EC 2.3.1.275
  an acyl phosphate + sn-glycerol 3-phosphate = a 1-acyl-sn-glycero-3-phosphate + phosphate [RHEA:34075]
  Location: Cell membrane; Multi-pass membrane protein
  Evidence for the pathway: by sequence model
